Compound: O-Acetyl-ADP-ribose
KEGG compound C20658
Also called: 2''-O-Acetyl-ADP-ribose; AADPR

[Properties]
* Formula: C17H25N5O15P2
* Exact mass: 601.0822
* Mol weight: 601.35

[Reactions]
* NAD+ + Histone N6-acetyl-L-lysine + H2O <=> Nicotinamide + Histone-L-lysine + O-Acetyl-ADP-ribose + H+ (R10633, EC 2.3.1.286)
* NAD+ + Protein N6-acetyl-L-lysine + H2O <=> Nicotinamide + Protein lysine + O-Acetyl-ADP-ribose + H+ (R10634, EC 2.3.1.286)
* O-Acetyl-ADP-ribose + H2O <=> ADP-ribose + Acetate (R12391, EC 3.1.1.106)

[Cross-references]
* PubChem: 172232380
* PDB-CCD: OAD[PDBj] ZOD[PDBj]
